L-ascorbate biosynthesis III (D-sorbitol pathway)

Source: MetaCyc pathway diagram

Identifier: PWY-5521

Processes:
1. D-sorbitol + A => keto-L-sorbose + A(H2)
   catalysed by: D-sorbitol dehydrogenase (SldA, SldB)
2. A + keto-L-sorbose => L-sorbosone + A(H2)
   catalysed by: L-sorbose dehydrogenase / L-sorbosone dehydrogenase (L-sorbose/L-sorbosone dehydrogenase 62.5 kD subunit, L-sorbose/L-sorbosone dehydrogenase 64.5 kD subunit); L-sorbose dehydrogenase, FAD dependent [plasma membrane] (needs or is activated by Co2+ [plasma membrane], FAD [plasma membrane], Fe3+ [plasma membrane]) (inhibited by Cu2+ [plasma membrane], iodoacetate [plasma membrane], quinine [plasma membrane])
3. L-sorbosone => L-sorbosone 1,4-lactone
4. L-sorbosone 1,4-lactone + A => A(H2) + H+ + L-ascorbate
   catalysed by: SndH [outer membrane-bounded periplasmic space] (needs or is activated by heme c [outer membrane-bounded periplasmic space], pyrroloquinoline quinone [outer membrane-bounded periplasmic space]) (inhibited by Cu2+ [outer membrane-bounded periplasmic space], iodoacetate [outer membrane-bounded periplasmic space])
